Reaction: H2O + Ubiquitin fused C-terminal to alanine-tryptophan <-> Ubiquitin + Ala-Trp (SABIO-RK)
MetaNetX Reaction: MNXR131884

Homo sapiens: ubiquitinyl hydrolase 1 (EC 3.4.19.12), UCHL1 (P09936). Source: Substrate Recognition and Catalysis by UCH-L1 (PMID 17144664).
  Ubiquitin fused C-terminal to alanine-tryptophan + H2O => Ala-Trp + Ubiquitin; rate law Michaelis-Menten; pH 7.6, 25 °C; concentration(unknown compound) 1e-09 to 1e-06 M, Km(Ubiquitin fused C-terminal to alanine-tryptophan) 8e-08 M, kcat/Km(Ubiquitin fused C-terminal to alanine-tryptophan) 1000 M^-1 s^-1, kcat 0.0001 s^-1
Homo sapiens: ubiquitinyl hydrolase 1 (EC 3.4.19.12), UCHL3 (P15374). Source: Substrate Recognition and Catalysis by UCH-L1 (PMID 17144664).
  H2O + Ubiquitin fused C-terminal to alanine-tryptophan => Ubiquitin + Ala-Trp; rate law Michaelis-Menten; pH 7.6, 25 °C; Km(Ubiquitin fused C-terminal to alanine-tryptophan) 1.6e-07 M, kcat/Km(Ubiquitin fused C-terminal to alanine-tryptophan) 9.49e+06 M^-1 s^-1, kcat 1.5 s^-1, concentration(unknown compound) 2e-12 to 2e-09 M